MNXR162178: Phospholipase D (18:0/16:0) (phosphatidylcholine)

Reaction: 1-octadecanoyl-2-hexadecanoyl-sn-glycerol-3-phosphate + choline = Phosphatidylcholine(18:0/16:0) + H2O
Not balanced or not checked.
Compounds:
- 1-octadecanoyl-2-hexadecanoyl-sn-glycerol-3-phosphate (MNXM1093545; biggM:pa180160)
- choline (MNXM90; chebi:15354), C5H14NO, charge 1, SMILES C[N+](C)(C)CCO
- Phosphatidylcholine(18:0/16:0) (MNXM1093749; biggM:pc180160)
- H2O (WATER; mnx:WATER), H2O, charge 0, SMILES [H]O[H]

The same reaction in each source database:
- BiGG PLDPC_STC_PALM_c (Phospholipase D (18:0/16:0) (phosphatidylcholine)): Choline C5H14NO + H+ + 1-octadecanoyl-2-hexadecanoyl-sn-glycerol-3-phosphate = H2O H2O + Phosphatidylcholine(18:0/16:0)
